Pyridine nucleotide-disulfide oxidoreductase domain-containing protein 1 (gene PYROXD1, UniProt Q8WU10, HMDBP08286, locus 12p12.1)

Organism: Homo sapiens
EC: 1.6.99.1
General function: Involved in oxidoreductase activity
Domains: Pyr_redox_2 (PF07992)

Associated metabolites:
FAD; 3-Deoxy-D-glycero-D-galacto-2-nonulosonic acid

References:
PMID 14702039, PMID 15489334, PMID 19413330, PMID 16541075, PMID 17974005